troglitazone sulfate
Homo sapiens, Comparative Toxicogenomics Database, MeSH C549564

Interactions in context:
- troglitazone sulfate inhibits the reaction [[SLC51A protein binds to SLC51B protein] which results in increased uptake of Glycochenodeoxycholic Acid] (PMID 32294204)
- troglitazone sulfate inhibits the reaction [[SLC51A protein binds to SLC51B protein] which results in increased uptake of Taurochenodeoxycholic Acid] (PMID 32294204)
